1D-myo-inositol hexakisphosphate biosynthesis II (mammalian)
Source: HumanCyc, through Pathway Commons. Organism: Homo sapiens.
Pathway Commons derived these pairs by rule from the database's reactions. Any PMIDs belong to those reactions, and may not test the pair.

Relations between its molecules:
p-hydroxymercuribenzoate affects INPP5D [PMID 8769125].
magnesium(2+) affects INPP5A [PMID 6285891, 8383126].
calcium(2+) affects ITPKA [PMID 1847047, 9374536]; ITPKB [PMID 9374536, 11846419]; ITPKC [PMID 11085927].
2,3-bisphosphonato-D-glycerate(5-) affects INPP5A [PMID 6285891, 8383126]; INPP5D [PMID 8769125].
INPP5A catalyses a step that precedes the step catalysed by ITPK1 [PMID 8383126, 11042108].
Each of INPP5B, INPP5D, INPP5J, OCRL catalyses a step that precedes the step catalysed by ITPK1 [PMID 1718960, 7721860, 7761412, 8662638, 8723348, 8769125 and 8 more].
INPP5K catalyses a step that precedes the step catalysed by ITPK1 [PMID 10753883, 11042108].
INPPL1 catalyses a step that precedes the step catalysed by ITPK1 [PMID 1718960, 7721860, 7761412, 8662638, 8723348, 8769125 and 9 more].
IPMK catalyses a step that precedes the step catalysed by INPP5A [PMID 8383126, 12223481]; INPP5B [PMID 1718960, 12223481]; INPP5D [PMID 8769125, 12223481]; INPP5J [PMID 10593988, 12223481]; INPP5K [PMID 10753883, 12223481]; INPPL1 [PMID 9824312, 12223481]; IPPK [PMID 12027805, 12084730, 12223481, 16293229, 17702752, 17705785]; ITPK1 [PMID 12223481, 16293229]; OCRL [PMID 7761412, 12223481]; SYNJ1 [PMID 8552192, 12223481]; SYNJ2 [PMID 9388224, 12223481].
ITPK1 catalyses a step that precedes the step catalysed by INPP5A [PMID 8383126]; INPP5B [PMID 1718960]; INPP5D [PMID 8769125]; INPP5J [PMID 10593988]; INPP5K [PMID 10753883]; INPPL1 [PMID 9824312]; IPMK [PMID 11042108, 11226235, 12223481]; IPPK [PMID 8662638, 11042108, 12084730, 17616525, 17702752, 17705785 and 1 more]; OCRL [PMID 7761412]; SYNJ1 [PMID 8552192]; SYNJ2 [PMID 9388224].
ITPKA catalyses a step that precedes the step catalysed by INPP5A [PMID 1654894, 2906139, 7721860, 8006039, 8013665, 8383126 and 9 more]; INPP5B, INPP5D, INPPL1 [PMID 1654894, 1718960, 2906139, 7721860, 7761412, 8006039 and 17 more]; INPP5J, OCRL [PMID 1718960, 7721860, 7761412, 8723348, 8769125, 9374536 and 7 more]; INPP5K [PMID 9374536, 10753883]; IPMK [PMID 9374536]; SYNJ1 [PMID 1654894, 1718960, 2906139, 7721860, 7761412, 8006039 and 18 more]; SYNJ2 [PMID 9374536, 9388224].
ITPKB catalyses a step that precedes the step catalysed by INPP5A [PMID 8383126, 9374536, 11846419]; INPP5B, INPP5D, INPP5J, OCRL [PMID 1718960, 7721860, 7761412, 8723348, 8769125, 9374536 and 8 more]; INPP5K [PMID 9374536, 10753883, 11846419]; INPPL1 [PMID 1718960, 7721860, 7761412, 8723348, 8769125, 9374536 and 9 more]; IPMK [PMID 9374536, 11846419]; SYNJ1 [PMID 1718960, 7721860, 7761412, 8552192, 8723348, 8769125 and 9 more]; SYNJ2 [PMID 9374536, 9388224, 11846419].
ITPKC catalyses a step that precedes the step catalysed by INPP5A [PMID 1654894, 2906139, 7721860, 8006039, 8013665, 8383126 and 8 more]; INPP5B, INPP5D, INPPL1 [PMID 1654894, 1718960, 2906139, 7721860, 7761412, 8006039 and 16 more]; INPP5J, OCRL [PMID 1718960, 7721860, 7761412, 8723348, 8769125, 9430698 and 7 more]; INPP5K [PMID 10753883, 11085927]; IPMK [PMID 11085927]; SYNJ1 [PMID 1654894, 1718960, 2906139, 7721860, 7761412, 8006039 and 17 more]; SYNJ2 [PMID 9388224, 11085927].
SYNJ1 catalyses a step that precedes the step catalysed by ITPK1 [PMID 1718960, 7721860, 7761412, 8552192, 8662638, 8723348 and 9 more].
SYNJ2 catalyses a step that precedes the step catalysed by ITPK1 [PMID 9388224, 11042108].
myo-inositol 1,3,4,5,6-pentakisphosphate is consumed under control of IPPK [PMID 12084730].
1D-myo-inositol 1,4,5-trisphosphate(6-) is consumed under control of IPMK [PMID 2906139, 12027805, 12223481, 16293229]; ITPKA [PMID 1654894, 2906139, 9374536, 11085927, 12747803]; ITPKB [PMID 9374536, 11846419, 12747803]; ITPKC [PMID 1654894, 2906139, 11085927, 12747803].
myo-inositol 1,3,4,6-tetrakisphosphate(8-) is consumed under control of IPMK [PMID 2906139, 12027805, 12223481, 16293229].
1D-myo-inositol 1,3,4,5-tetrakisphosphate(8-) is consumed under control of INPP5A [PMID 2906139, 7721860, 8006039, 8013665, 8383126, 8530088 and 6 more]; INPP5B, INPP5D, INPPL1 [PMID 1718960, 2906139, 7721860, 7761412, 8006039, 8013665 and 13 more]; INPP5J, OCRL [PMID 1718960, 7721860, 7761412, 8723348, 8769125, 9430698 and 5 more]; INPP5K [PMID 10753883]; SYNJ1 [PMID 1718960, 2906139, 7721860, 7761412, 8006039, 8013665 and 14 more]; SYNJ2 [PMID 9388224].
1D-myo-inositol 1,3,4-trisphosphate(6-) is consumed under control of ITPK1 [PMID 8662638, 11042108, 18272466].
myo-inositol 1,3,4,5,6-pentakisphosphate is used to produce myo-inositol hexakisphosphate(12-).
1D-myo-inositol 1,4,5-trisphosphate(6-) is used to produce 1D-myo-inositol 1,3,4,5-tetrakisphosphate(8-) [PMID 1654894, 2906139, 11085927, 12027805, 12223481, 12747803 and 1 more].
myo-inositol 1,3,4,6-tetrakisphosphate(8-) is used to produce myo-inositol 1,3,4,5,6-pentakisphosphate.
1D-myo-inositol 1,3,4,5-tetrakisphosphate(8-) is used to produce 1D-myo-inositol 1,3,4-trisphosphate(6-) [PMID 1718960, 2906139, 7721860, 7761412, 8006039, 8013665 and 13 more].
1D-myo-inositol 1,3,4-trisphosphate(6-) is used to produce myo-inositol 1,3,4,6-tetrakisphosphate(8-) [PMID 2906139, 8662638, 11042108, 18272466].
INPP5A controls production of 1D-myo-inositol 1,3,4-trisphosphate(6-) [PMID 2906139, 7721860, 8006039, 8013665, 8383126, 8530088 and 6 more].
Each of INPP5B, INPP5D, INPPL1 controls production of 1D-myo-inositol 1,3,4-trisphosphate(6-) [PMID 1718960, 2906139, 7721860, 7761412, 8006039, 8013665 and 13 more].
Each of INPP5J, OCRL controls production of 1D-myo-inositol 1,3,4-trisphosphate(6-) [PMID 1718960, 7721860, 7761412, 8723348, 8769125, 9430698 and 5 more].
INPP5K controls production of 1D-myo-inositol 1,3,4-trisphosphate(6-) [PMID 10753883].
IPMK controls production of myo-inositol 1,3,4,5,6-pentakisphosphate [PMID 12223481, 16293229]; 1D-myo-inositol 1,3,4,5-tetrakisphosphate(8-) [PMID 2906139, 12027805, 12223481, 16293229].
IPPK controls production of myo-inositol hexakisphosphate(12-) [PMID 12084730, 17702752, 17705785].
ITPK1 controls production of myo-inositol 1,3,4,6-tetrakisphosphate(8-) [PMID 8662638, 11042108, 11909533, 18272466].
ITPKA controls production of 1D-myo-inositol 1,3,4,5-tetrakisphosphate(8-) [PMID 1654894, 2906139, 9374536, 11085927, 12747803].
ITPKB controls production of 1D-myo-inositol 1,3,4,5-tetrakisphosphate(8-) [PMID 9374536, 11846419, 12747803].
ITPKC controls production of 1D-myo-inositol 1,3,4,5-tetrakisphosphate(8-) [PMID 1654894, 2906139, 11085927, 12747803].
SYNJ1 controls production of 1D-myo-inositol 1,3,4-trisphosphate(6-) [PMID 1718960, 2906139, 7721860, 7761412, 8006039, 8013665 and 14 more].
SYNJ2 controls production of 1D-myo-inositol 1,3,4-trisphosphate(6-) [PMID 9388224].

Genes (15): INPP5A, INPP5B, INPP5D, INPP5J, INPP5K, INPPL1, IPMK, IPPK, ITPK1, ITPKA, ITPKB, ITPKC, OCRL, SYNJ1, SYNJ2
Small molecules (10): 1D-myo-inositol 1,3,4,5-tetrakisphosphate(8-); 1D-myo-inositol 1,3,4-trisphosphate(6-); 1D-myo-inositol 1,4,5-trisphosphate(6-); 2,3-bisphosphonato-D-glycerate(5-); calcium(2+); magnesium(2+); myo-inositol 1,3,4,5,6-pentakisphosphate; myo-inositol 1,3,4,6-tetrakisphosphate(8-); myo-inositol hexakisphosphate(12-); p-hydroxymercuribenzoate